acipimox
Rattus norvegicus, Comparative Toxicogenomics Database, MeSH C027696

Effects on cell and tissue processes:
- acipimox results in decreased gluconeogenesis (PMID 9200157)
- acipimox results in decreased lipid catabolic process (PMID 9200157)
